DEGs enriched in TNF (A), PI3K-AKT (B) signaling pathway during A
Transcriptome Profiling of Lung Innate Immune Responses Potentially Associated With the Pathogenesis of Acinetobacter baumannii Acute Lethal Pneumonia. Xi Zeng, et al. Front Immunol. 2020;11:708. PMC7188829, Figure 5

Schematic representation of DEGs enriched in TNF (A), PI3K-AKT (B) signaling pathway during A. baumannii lung infection. Red color represents DEG, green color represents gene with no difference.

Text mining of the figure suggests these Homo sapiens genes: FADD, TRADD, EBP, ACE, RAC1, BCR, CD19, FAR1, BAD, MEI1, MDM2
